EC 3.5.1.65: theanine hydrolase

Class: Hydrolases (EC 3.-.-.-) > Acting on carbon-nitrogen bonds, other than peptide bonds (EC 3.5.-.-) > In linear amides (EC 3.5.1.-)
Reaction catalysed:
- N(5)-ethyl-L-glutamine + H2O = ethylamine + L-glutamate
Rhea reactions: N(5)-ethyl-L-glutamine + H2O = ethylamine + L-glutamate (RHEA:18013)
Comments:
- Also acts on other N-alkyl-L-glutamines.
